# large subunit ribosomal protein L33
KEGG ortholog K02913
Symbol: RP-L33, MRPL33, rpmG

Pathways
* Ribosome (map03010)

Functional classification
* KEGG Orthology (KO) > Brite Hierarchies > Protein families: genetic information processing > Ribosome
* Ribosome > Ribosomal proteins > Mitochondria/ Chloroplast > Large subunit
* Ribosome > Ribosomal proteins > Bacteria > Large subunit
* Ribosomal proteins [br01610.html] > Ribosomal proteins in prokaryotes and eukaryotes

Genes in model organisms
* Homo sapiens (human): MRPL33
* Mus musculus (house mouse): Mrpl33
* Drosophila melanogaster (fruit fly): mRpL33
* Caenorhabditis elegans (nematode): R186.8
* Saccharomyces cerevisiae (budding yeast): MRPL39
* Arabidopsis thaliana (thale cress): AT3G06320, AT5G18790, rpl33
* Escherichia coli K-12 MG1655: rpmG
* Bacillus subtilis subsp. subtilis 168: rpmG
* Rattus norvegicus (rat): Mrpl33
* Danio rerio (zebrafish): mrpl33
* Schizosaccharomyces pombe (fission yeast): mrpl39
* Oryza sativa japonica (Japanese rice): 136351123, rpl33
* Mycobacterium tuberculosis H37Rv: rpmG2, rpmG1
* Pseudomonas aeruginosa PAO1: rpmG
* Synechocystis sp. PCC 6803: rpl33

Cross-references
* COG: COG0267
* GO: 0005762 0022625

References
* Odintsova TI et al. Characterization and analysis of posttranslational modifications of the human large cytoplasmic ribosomal subunit proteins by mass spectrometry and Edman sequencing. J Protein Chem 22:249-58 (2003) doi:10.1023/a:1025068419698
* Maguire BA and Wild DG. The effects of mutations in the rpmB,G operon of Escherichia coli on ribosome assembly and ribosomal protein synthesis. Biochim Biophys Acta 1353:137-47 (1997) PMID:9294008
